BRE: innate immunity interactions
Curated in InnateDB. Organism: Homo sapiens.

- BABAM1 interacts with BRE (physical association). anti tag coimmunoprecipitation, embryonic kidney cell line, PMID 17353931; two hybrid, PMID 16189514; affinity chromatography technology, PMID 19615732; affinity chromatography technology, PMID 17353931; affinity chromatography technology, PMID 21282113; affinity chromatography technology, PMID 19261746; affinity chromatography technology, PMID 19261748; affinity chromatography technology, PMID 19261749; affinity chromatography technology, PMID 20656689
- BRCC3 interacts with BRE (physical association). anti tag coimmunoprecipitation, embryonic kidney cell line, PMID 17353931; affinity chromatography technology, PMID 19615732; affinity chromatography technology, PMID 14636569; affinity chromatography technology, PMID 17353931; affinity chromatography technology, PMID 19261748; affinity chromatography technology, PMID 19261749; affinity chromatography technology, PMID 21282113; affinity chromatography technology, PMID 20656689
- BRE interacts with GFI1B (physical association). two hybrid, PMID 16713569
- BRE physically interacts with FAS (physical interaction). anti tag coimmunoprecipitation, epithelial cell, cervical cancer cell line, PMID 15465831
- Complex of 5 interactors (physical association). anti tag coimmunoprecipitation, embryonic kidney cell line, PMID 14636569
- Complex of 5 interactors (physical association). enzymatic study, PMID 14636569
- Complex of 7 interactors (physical association). anti tag coimmunoprecipitation, embryonic kidney cell line, PMID 14636569
- FAM175B interacts with BRE (physical association). anti tag coimmunoprecipitation, embryonic kidney cell line, PMID 17353931; affinity chromatography technology, PMID 19615732; affinity chromatography technology, PMID 17353931; affinity chromatography technology, PMID 21282113
- TNFRSF1A physically interacts with BRE (physical interaction). anti tag coimmunoprecipitation, epithelial cell, cervical cancer cell line, PMID 15465831